OSBPL10, oxysterol binding protein-like 10 (Homo sapiens)

Lipid-related gene in the LIPID MAPS Proteome Database (LMP006803). Gene ID 114884. UniProt Q9BXB5.

Synonyms: ORP10; OSBP9
Alternate names: oxysterol-binding protein-related protein 10; ORP-10; OSBP-related protein 10
Map Location: 3p22.3
Summary: This gene encodes a member of the oxysterol-binding protein (OSBP) family, a group of intracellular lipid receptors. Like most members, the encoded protein contains an N-terminal pleckstrin homology domain and a highly conserved C-terminal OSBP-like sterol-binding domain. Multiple transcript variants encoding different isoforms have been found for this gene. [provided by RefSeq, Mar 2010]
Similarity: Belongs to the OSBP family.
Similarity: Contains 1 PH domain. {ECO
GO function: cholesterol binding (IDA)
GO process: lipid transport (IEA)
Domains: Oxysterol-binding protein; Oxysterol-binding protein, conserved site; Pleckstrin homology domain; Pleckstrin homology-like domain